1-hydroxy-1-norresistomycin
Homo sapiens, Comparative Toxicogenomics Database, MeSH C506325

1-hydroxy-1-norresistomycin results in increased expression of mRNA:
- CASP3, CASP9, CDKN1A, SMIM10L2A, TP53, TUSC7 (PMID 29596799)

1-hydroxy-1-norresistomycin results in increased expression of protein:
- BAX, CASP3, CASP9, CDKN1A, TP53 (PMID 29596799)

1-hydroxy-1-norresistomycin results in decreased expression of mRNA:
- CXCL8, MMP2, MMP9, TNF (PMID 29596799)

1-hydroxy-1-norresistomycin results in decreased expression of protein:
- MMP2, MMP9 (PMID 29596799)

Effects on cell and tissue processes:
- 1-hydroxy-1-norresistomycin results in increased apoptotic process, in A549 Cells (PMID 29596799)
- 1-hydroxy-1-norresistomycin results in decreased cell growth, in A549 Cells (PMID 29596799)
- 1-hydroxy-1-norresistomycin results in increased hydrogen peroxide biosynthetic process, in A549 Cells (PMID 29596799)
- 1-hydroxy-1-norresistomycin results in increased negative regulation of mitotic cell cycle, in A549 Cells (PMID 29596799)
- 1-hydroxy-1-norresistomycin affects regulation of mitochondrial membrane potential, in A549 Cells (PMID 29596799)
